hsa-miR-502-5p
Homo sapiens, DIANA-TarBase

Experimentally supported targets (102):
ABR, ACVR2A, AFF1, ANKRD11, ANKRD40, APC, API5, ATXN1L, AZIN1, B2M, BEX1, BFAR, C3orf38, CADPS2, CBL, CBX6, CD63, CHKA, CHMP5, CMTM3, CNOT4, CRKL, CSPP1, CTDP1, DEPTOR,
DHRS7, DNAJC21, DNMT3A, DTWD2, EAF1, EMC3, EMP1, EPB41L2, FLNA, GADD45A, GALNT2, GPATCH8, GTF2F1, H1-0, HAPSTR1, HNRNPK, IFIT2, KLHL18, LCOR, LDLRAD4, LHFPL2, LRIF1, LRRC61, LRRC8B, LTAP1,
MADD, MBNL2, MED12L, MICAL3, MIDN, MRPS2, MYH11, NABP1, NAE1, NOVA1, NRAS, NUAK2, PAQR8, PARP14, PATJ, PCF11, PDK1, PEX1, PLEKHM2, PMPCB, PNPLA2, PPIB, RAB11FIP1, RGS3, RHBDF2,
RIC8B, RLIM, SCAMP2, SEC24C, SEPTIN10, SLC25A36, SLC35A1, SLC71A2, SMARCAD1, SOD2, SPATS2L, SVIL, TBC1D9, TJP1, TNFAIP3, TNIK, TNKS, TNS3, TPPP3, UBE2D4, VPS54, WNT7B, YEATS2, ZGRF1, ZKSCAN8,
ZMYM6, ZSCAN26
